Rotenone (part 1 of 8)
Rattus norvegicus, Comparative Toxicogenomics Database, MeSH D012402

Rotenone results in decreased expression of mRNA:
- A2ml1, Aadac, Abat, Abca1, Abcc6, Abcd1, Abcg2, Abcg3, Abcg3l3, Acaca, Acacb, Acly, Acnat2, Acot13, Acsl3, Acta1, Acta2, Actb-ps2, Acyp2, Adam17, Adamts1, Adamts19, Adamts4, Adamts9, Coq8a, Adcy1, Adgrg6, Adipor2, Adora2b, Adra1b, Afm, Afmid, Agmo, Ahctf1, Ahnak, Ahsp, Crybg2, Akr1b8-ps2, Akr1c1, Akr1c2, Akr1c3, Akr1c3l1, Akr1e2, Alas1, Aldh1b1, Aldh1l1, Aldh1l2, Aldh4a1, Aldob, Alpk1, Als2, Amy2a3, Amy2-ps2, Angpt1, Angptl2, Ank1, Ankh, Anlnl1, Ano5, Anp32a, Antxr1, Anxa1, Anxa2, Aox4, Apln, Aplnr, Apoa4, Apol11a, Apol7bl1, Apol9a, Arap1, Arhgap11a, Arhgap19, Arhgap26, Arrdc3, Art4, Asb10, Ascl3, Aspm, Aspn, Atf3, Atosa, Atp1a3, Aurkb, Avpr1a, B3galt2, Bbox1, Bcam, Bche, Bco2, Bdh1, Bgn, Bhlhe40, Bhmt2, Birc5, Bmal1, Bmal2, Bmf, Bmp1, Bpgm, Bst2, Bub1, C11h21orf91, C2cd2, C2h4orf46, C3, C6, Ca1, Calm1, Calm2, Capn6, Ca2, Ca3, Ca5b, Ca8, Casp4, Casq1, Ccdc141, Ccdc38, Ccdc80, Ccdc85a, Ccl2, Ccn2, Ccna2, Ccnb1, Ccnb2, Ccne2, Ccnf, Ccnl2, Cd109, Cd1d1, Cd226, Cd302, Cd34, Cd38, Cd40lg, Cd44, Cd93, Cdc20, Cdc25b, Cdca3, Cdca3l1, Cdk1, Cdkn3, Cdr2, Ceacam20, Cemip2, Cenpe, Cenpf, Cep19 (PMID 28374803)
- Ces2h, Ces4a, Cesl1, Cgn, Chd9, Chdh, Chka, Chordc1, Chrdl1, Chrm2, Cish, Cited1l1, Ckap2, Ckb, Cks2, Clec1b, Clec4f, Clpx, Clxn, Cmtm6, Cnn2, Cntnap1, Col12a1, Col15a1, Col1a1, Col1a2, Col3a1, Col4a1, Col5a1, Col5a2, Col6a3, Cort, Cpa3, Cpq, Creld2, Crem, Cry1, Cry2, Csrp1, Cth, Ctsh, Cxcl10, Cxcl13, Cxcl9, Ackr3, Cyb5r3, Cyp2c11, Cyp2c22, Cyp2c7, Cyp2f4, Cyp2j3, Cyp2t1, Cyp39a1, Cyp4f1, Cyp4f39, Cyp51, Cyp7b1, Dach1, Dao, Dcbld2, Dcdc1, Ddhd1, Depdc1, Dhcr24, Dhfr, Dhrs7, Diaph3, Dio1, Dlat, Dlgap5, Dmgdh, Dmxl2, Dnah9, Dnajb11, Dnajc3, Doc2g, Dock2, Dok5, Dpt, Dpysl3, Dusp10, Dusp8, Dut-ps, Dynll1, Dyrk2, Dysf, Ect2, Ect2l, Edil3, Efhd1, Egf, Egfl6, Egfr, Egln3, Egr1, Ell2, Eln, Elovl5, Elovl6, Elovl7, Emb, Eml5, Emp1, Eno3, Enpep, Enpp3, Enpp5, Enpp6, Entpd5, Ercc6l, Ergic1, Erich5, Esco2, Esr1, Ethe1, Extl1, Ezr, Fabp1, Fabp2, Fabp5, Fads1, Fads2, Fam111a, Gask1b, Mims2, Fam216b, Tent5a, Tent5c, Fam78a, Sack1d, Fbln5, Fbn1, Fbxw7, Fcer2, Fgf12, Fgf16, Fgg, Fggy, Fhip1a, Fhl3, Fign, Fkbp2, Fkbp4, Fn1, Fndc1, Fndc5, Fos, Foxa1, Fras1, Fsd2 (PMID 28374803)
- Fstl1, Fut8, Fzd2, G6pd, Gabrb2, Gbe1, Gbp2, Gbp6, Gcgr, Gck, Gckr, Gfap, Ggct, Gimap4, Gimd1, Glyat, Gnao1, Gngt2, Gnptab, Gp1ba, Gpr17, Gramd1c, Gria3, Gsta2, Gsta5, Gucy1b2, Guf1, Gulo, H1f5, H2ac4, H2bc9, H3c10, H3c15, Hacd4, Hao1, Hao2, Hba-a2, Hbb-b1, Hbb-bs, Hbq1, Hecw2, Helz2, Hemgn, Hfe, Hist1h2af, Hist1h2ao, Hk2, Hlf, Hltf, Hmgcs1, Hmgn2, Hmmr, Hnrnph3, Hnrnpm, Homer2, Hsd17b12, Hsd17b6, Hspa4l, Htr2a, Hyal1, Hyou1, Ido2, Ier5, Ifi47, Ifih1, Igf1, Igf2bp3, Igfals, Igfbp4, Igfbp7, Igsf1, Igsf10, Il18, Inha, Inhba, Inhbc, Inhbe, Insc, Insig1, Insig2, Iqsec2, Irf2bp2, Islr, Itga2, Itga5, Itga6, Itga9, Itgb1bp2, Itgbl1, Itm2a, Ivd, Jmjd1c, Kcnb1, Kcnj15, Kcnj3, Kcnn3, Kdelr3, Khk, Kif11, Kif18a, Kif20a, Kif20b, Kif23, Kif2c, Kif4a, Klhl23, Klrg1, Knl1, Kntc1, Kpna2, Kynu, Lclat1, Ldhal1, Leap2, Letm1, Lgals3bp, Lgals5, Lgalsl, Lgsn, Lims2, Lingo4, Lipc, Lipo1, Lnx2, Lox, Loxl1, Loxl2, Lpin2, Plppr1, Lrat, Lrp5, Ltbp4, Ly6c, Lyc2, Lynx1, Lyplal1, Manba, Maoa, Map2k6, Mapk9, Mapkapk2, Marveld1, Mastl, Mbl1, Mcm10, Mcm6, Mcpt1l1, Mcpt1, Me1, Me3 (PMID 28374803)
- Medag, Mest, Mfap4, Mfap5, Mgam, Mgat4b, Mgll, Mgp, Mir122, Mir129-1, MIR297-1, Mir3546, Mir505, Mki67, Mkks, Mknk2, Mlc1, Mlec, Mlf1, Mlxipl, Mmgt1, Mmp2, Mocs2, Mpi, Mst1r, Myadm, Myc, Myh6, Myh9, Myl9, Nabp1, Napepld, Nav3, Ncam2, Ncapg, Ncapg2, Ncaph, Nckap5, Ndc80, Nde1, Ndn-ps1, Ndst1, Nectin2, Nek2, Nek2l1, Nfil3, Nid1, Nlk, Nlkl1, Nmnat1, Nox4, Npas2, Npr3, Nptn, Nr4a1, Nrep, Nrip1, Nrp2, Nsdhl, Nt5c2, Nucb2, Nudt4, Nuf2, Nusap1, Oat, Obp3, Oip5, Olig1, Omd, Orm1, Onecut1, Opcml, Osbpl3, Osbpl6, Ostc, Otub2, Otud1, P4ha1, Padi2, Paqr9, Parp14, Parp9, Pbk, Pc, Pcbd1, Pcdh11x, Pclaf, Pcsk5, Pcsk6, Pdgfrb, Pdia4, Pdia6, Pdk1, Pdlim3, Peg3, Per1, Per2, Perm1, Pex19, Pfkfb1, Pgk1, Pglyrp2, Pgm5, Phf11b, Phtf1, Phtf2, Pi15, Pik3r1, Pirt, Pkdcc, Pkhd1, Pklr, Pla2g2a, Pla2g2d, Pla2g5, Pld1, Plk1, Plk4, Plod2, Plxdc1, Plxna2, Pm20d2, Pmvk, Pnlip, Pnpla3, Pnrc1, Pole, Popdc2, Postn, Ppa1, Ppard, Ppat, Ppbp, Ppic, Ppp1r3b, Prc1, Prcp, Prdm16, Prg4, Prim1, Prkaca, Procr, Pros1, Prrg4, Prss32, Psmb8, Psmb9, Pstpip2, Pter, Ptk6, Ptp4a2 (PMID 28374803)
- Ptprd, Ptprf, Ptprn, Cavin1, Pxdn, Pygl, Rab27b, Racgap1, Ralgapa2, Rangap1, Rarres1, Rasl10b, Rassf3, Rbfa, Rbl1, Rbm24, Rcan1, Reg3g, Reg4, Rgn, Rgs2, Rgs6, Rgsl2h, Rhd, Rig1, Rmdn2, Rn5s, Rnf11, Rnf125, Rnf19a, Rora, Rpa1, Rrm2, Rsad2, Rsrp1, RT1-Da, RT1-M2, RT1-S3, Rtl3, Rtp3, Rtp4, Rxfp1, S100a10, Sardh, Scd, Scd4, Scn4b, Sec61b, Sec61g, Sec61-ps, Secisbp2l, Selenoi, Sema3c, Sema3d, Sema4d, Serpinb9, Serpinf1, Serpinh1, Sesn2, Sesn3, Sez6, Sgk1, Sgo2, Sh2d4a, Sh3bgr, Shank2, Sik1, Skil, Slc10a2, Slc10a5, Slc13a2, Slc13a4, Slc16a4, Slc17a9, Slc22a7, Slc22a8, Slc23a1, Slc24a3, Slc25a21, Slc25a23, Slc28a2, Slc2a5, Slc30a10, Slc34a2, Slc43a1, Slc46a1, Slc4a1, Slc6a17, Slc7a1, Slc9a7, Slco3a1, Slfn3, Slpi, Smarca2, Smc2, Smc4, Smim14, Smim24, Smlr1, Smyd1, Socs2, Sox4, Spa17, Sphkap, Spink8, Srd5a1, Srf, Stac3, Stard5, Stc1, Stxbp5l, Sub1, Susd2, Syne1, Syne2, Sytl2, Tagln2, Taldo1, Tars1, Tbc1d31, Tbl2, Tbx20, Tcf19, Tcirg1, Tecrl, Tfrc, Tgfb1i1, Thap2, Thap4, Thnsl2, Thrsp, Thsd4, Tk1, Tkfc, Tkt, Tlr1, Tmcc2, Tmem135, Tmem19, Tmem218, Tmem252, Tmem50b, Tmtc4, Tnfrsf11b, Tnfsf10, Tnfsf13, Tnks2, Top2a, Tp53inp2, Tppp3 (PMID 28374803)
- Tpx2, Tra2b, TRAV10D, Trim5, Trpm2, Tsc22d1, Tsc22d4, Tspan14, Tspan2, Tspan4, Tstd1, Tstd3, Ttc13, Ttc24, Ttk, Tuba1a, Tuba1b, Tuba4a, Tubb1, Tubb2a, Tubb5, Tubb6, Tymp, Uba7, Ube2c, Uggt1, Ulbp1, Ulk1, Upb1, Uqcrq, Usp18, Vcan, Veph1, Vim, Vkorc1, Wee1, Wfdc1, Wfdc21, Xdh, Xpc, Xpnpep2, Ypel2, Zdhhc2, Zfp334, Zfp37 (PMID 28374803)
- Ablim1, Acad9, Acadsb, Adcyap1, Adnp, Agpat5, Aifm2, Akap9, Ankrd37, Arhgdig, Arih1, Arl1, Asb1, Brd1, Brf1, C13h1orf21, C2cd2l, Calb1, Cartpt, Casc3, Cbln2, Ccdc174, Ccnq, Cdca7, Cdh15, Cdk18, Cdk20, Cdkal1, Cep15, Cfdp1, Chst8, Clmp, Coq8a, Cplane1, Cpne6, Cradd, Cul2, Cxxc4, Dhx36, Dph7, Ebag9, Eid1, Enc1, Eva1c, Fam13b, Fam174c, Fam204a, Fam76a, Fasn, Flrt3, Fsaf1, Fzd1, Gadd45g, Gch1, Gfra1, Gipc2, Grm5, Grwd1, Hba-a1, Hbb-b1, Herc3, Hist3h2ba, Ifi35, Ing2, Ints14, Irak1bp1, Irf7, Irf9, Kdelr2, Ldha, Lig3, Lrpap1, Lsg1, Ly6h, Lyst, Manea, Med13, Mettl16, Slc68a1, Mphosph8, Mpp7, Msi2, Msl1, Nelfa, Nipbl, Nob1, Npdc1, Nr4a2, Nts, Nup37, Ofd1, Pdha2, Pdzd11, Pgap6, Phax, Phf20l1, Pir, Plscr3, Polb, Polr1e, Ppp6r2, Prdx2, Prodh2, Prrt3, Qtrt1, Rab3gap1, Rbm12, Reps1, Rexo4, Rnf145, Rnf25, Rnls, Rpl7l1, Rpp38, Rps6kc1, Rwdd2b, Rwdd4, Sdc2, Selenoh, Set, Sh3bp5l, Shoc2, Slc30a1, Slc39a4, Slc5a2, Slc66a3, Spag7, Spdya, Spint2, Strip1, Suco, Sv2b, Synrg, Taok3, Tbc1d14, Tfip11, Tinag, Tln1, Tmem132a, Tmem53, Tmf1, Tnfaip1, Tor1a, Trappc11, Trim75-ps1, Tyw2, Trmt44, Ttbk1, Txndc15, Uri1 (PMID 19013527)
- Wdr6, Xylt2, Zbtb11, Zmym1, Zfp292, Zfp593, Zpr1 (PMID 19013527)
- Atp1a2, Cldn11, Efnb3, Ets1, Fmod, Igf2, Larp7, Mbp, Nnat, Ogn, Rufy2, Tnnt2, Ugt8, Vwa5al1, Xrcc6 (PMID 27900601)
- Anapc1, Calcrl, Ccn5, Ccr3, Hspa1a, Igfbp5, Klf2, Rnf138, Sspn, Sult1e1, Tnn, Tp53inp1 (PMID 27979718)
- Cebpa, Lpl, Mdh2, Pparg, Ppargc1b, Srebf1 (PMID 19693701)
- Dnm1l, Fis1, Mfn2, Opa1, Ppargc1a, Tfam (PMID 26770656)
- Gclc, Hmox1, Ndufs1, Ndufs2, Ndufs3, Ndufs4 (PMID 26276080)
- Pdpk1, Pik3r6, Slc18a2, Stx1a, Synj1 (PMID 28238857)
- Ywhab, Ywhae, Ywhah, Ywhaz (PMID 24002177)
- Map2, Slc6a3, Syp (PMID 32481507)
- Nefl, Opn1sw, Pvalb (PMID 31969611)
- Park7, Pink1, Prkn (PMID 32392329)
- Bcl2, Sod1 (PMID 21807080)
- Bdnf, Stat3 (PMID 17442543)
- Mmgt2, Nipa1 (PMID 27157538)
- Rcor2, Th (PMID 28585189)
- Cat (PMID 30472438)
- Drd1 (PMID 20887679)
- Elf2 (PMID 35654124)
- G6pc1 (PMID 19664596)
- Gdnf (PMID 28389404)
- Gja1 (PMID 31585160)
- Hba-a2 (PMID 19479992)
- Kcnip3 (PMID 36538285)
- Nqo1 (PMID 27535828)
- Ret (PMID 17555550)
- Sod2 (PMID 19818760)
- Trpc3 (PMID 23602965)

Rotenone results in increased expression of mRNA:
- Abca8a, Abca8, Abcb1a, Abcb1b, Abcb4, Abcc3, Abcg1, Abcg8, Abhd1, Abhd14b, Abhd4, Ablim1, Ablim3, Acaa1a, Acaa1b, Acaa2, Acad10, Acad11, Acat2, Acbd4, Acer2, Aco2, Acot1, Acot2, Acot3, Acot4, Acot5, Acp5, Acsm2, Actn1, Acy3, Adamts12, Adcy10, Adgrf5, Adgrg2, Adh4, Adh6, Adhfe1, Adrm1, Agfg1-ps1, Agfg2, Ago2, Gpat3, Agxt, Aig1, AIM1, Aldh1a1, Aldh1a7, Alg3, Amd1, Amd1-ps3, Amdhd1, Anxa6, Apcdd1, Apoa5, Apoc2, Apoc4, Arhgap1, Arhgap8, Arl8a, Arpp19, Arrdc4, Arsb, Asb18, Asl, Asns, Atf5, Atg2a, Atg2b, Atox1, Atp1b1, Atp6ap1, Atp6v1g1, Atp8b1, B4galnt1, B4galt5, Bcar3, Bcl2l11, Bcl2l13, Bcl3, Bcl6, Bcl7a, Bdh2, Bex1, Bex3, Bhlhe41, Bid, Blvrb, Bmp7, Bnip3, Bnip3-ps1, Btf3, Btf3l6, Btf3l8, Btf3-ps15, C1qb, C3ar1, C8h15orf61, Cables2, Cadps, Casp6, Cblb, Cbr1, Ccdc6, Ccn1, Cct6a-ps1, Cd14, Cd274, Cd300lg, Cd36l1, Cd4, Cd63, Cd68, Cd99, Cdk2, Cds1, Cds2, Cenpm, Ces2c, Ces2j, Cfp, Chchd10, Chd1l, Chmp4c, Chp1, Chp1l1, Cidea, Cisd1, Cks1b, Clcn5, Cldn1, Cldn2, Cldn3, Cldnd1, Clic2, Cln3, Clpx, Cmtm8, Cnksr1, Cnn3, Cnppd1, Cobll1, Commd5, Comtd1, Cox6a1, Cpne8, Cpped1, Cpt1a, Cpt1b, Cpt2 (PMID 28374803)
- Crat, Creb3l3, Crim1, Crot, Cryl1, Csf1, Csf2ra, Cstb, Ctc1, Ctns, Ctps2, Ctsl, Cuta, Cux2, Cyba, Cyfip2, Cyp17a1, Cyp27a1, Cyp2b1, Cyp2b2, Cyp2c24, Cyp2d3, Cyp2d4, Cyp2e1, Cyp2j4, Cyp3a18, Cyp3a23-3a1, Cyp3a62, Cyp4a1, Cyp4a2, Cyp4b1, Cyp8b1, Dad1, Dap, Dbp, Dcaf6, Dclk3, Ddt, Ddx21, Ddx41, Decr1, Decr2, Degs1, Dele1, Depp1, Dhx33, Dip2c, Disp1, Dnaaf5, Dnajc12, Dnmbp, Dock4, Dsg2, Dsp, E2f4, Ebp, Ech1, Echdc1, Eci1, Ecm1, Eef2k, Efna1, Ehhadh, Lbp, Eif3m, Eif4b, Eif4ebp2, Eng, Epcam, Epha4, Ephx1, Ephx2, Eps8l2, Erg28, Esm1, Eva1a, Evi2b, Exosc8, Fabp7, Fads6, Gask1a, Fam20c, Fam227b, Fam234a, Dipk1a, Farp2, Fbxo21, Fbxo31, Fdx1, Fh, Fkbp5, Flad1, Flcn, Flot1, Flot2, Flvcr2, Fmo1, Fmo2, Fmo5, Fnip1, Folr2, Foxa2, Foxn3, Foxp1, Fpgs, Ftl1l1, Ftl1l5, Ftl1l6, Ftl1l7, Fxyd1, Gaa, Gabarapl1, Gadd45b, Galk1, Galm, Garem1, Gba1, Gbp1, Gbp1-ps1, Gemin6, Gfra1, Gfra3, Gjc3, Glrx, Glt1d1, Nop53, Glyatl2, Gmeb2, Gnb3, Gne, Got1, Gpa33, Gpd1, Gpd2, Gpihbp1, Gpnmb, Gpr158, Ackr5, Gpr39, Gprin3, Gpt, Grcc10, Grina, Grn, Gsk3a, Gsta4, Gstk1, Gstm4, Gstm7, Gstt3, Gstz1 (PMID 28374803)
- Gtf3a, H1f4, H4f3, Hadha, Hadhb, Hamp, Hddc3, Heatr1, Heatr3, Hes1, Hexb, Hibch, Higd2a, Higd2al1, Hipk2, H2ac21, Hjv, Hmgcl, Hmgcs2, Hnf4g, Hoga1, Hpse, Hrh1, Hsc70-ps1, Hsc70-ps2, Hsd17b13, Hsd17b2, Hsd17b7, Hsdl2, Hspa8, Hspb1, Hykk, Id2, Idh2, Idua, Ier2, Ifitm1, Ifitm3, Ifrd2, Igfbp2, Igsf11, Il1r1, Ildr2, Impa2, Inmt, Inpp5b, Ipo4, Itga7, Itpr1, Jade1, Jagn1, Jcad, Jun, Junb, Kcna2, Kcnj5, Kcnk5, Kdr, Kiaa0930, Klf6, Knop1, Krt23, Lamb2, Larp1b, Lcp2, Ldaf1, Lepr, Leprot, Lgals2, Lgmn, Lipe, Lmf2, Lpar3, Lpar6, Lpl, Lrg1, Lrp10, Lrrc2, Lrrd1, Ly49si2, MAGEB17, Malsu1, Man1c1, Map1lc3b, Map3k13, Map3k20, Map3k5, Marchf2, Marf1, Masp1, Mat2a, Mboat7, Mcoln1, Med1, Mettl22, Mfn1, Mfsd2a, Mgst1, Micu1, Midn, Mir1, Mir19b2, Mir29b1, Mir3542, Mir3559, MIR466N, Mir664-2, Mir802, Mlycd, Mmp14, Mns1, Morc4, Mospd3, Mras, Mrc1, Mri1, Mroh1, Mrpl38, Mrps10, Mrps18b, Mt1a, Mt1f, Mthfd1, Mtss1, Mturn, Mvk, Myct1, Myh7, Myom2, Nceh1, Ndc1, Ndufa3, Ndufb9, Ndufs7, Nedd9, Neu1, Nfe2, Nfx1, Nhlrc2, Nicn1, Nim1k, Nolc1, Nop2, Nr0b2, Nr1d1, Nr1d2, Nr1i3, Nr2c2ap, Nrap, Nrbp2 (PMID 28374803)
- Ntan1, Nucks1, Nudt19, Nupr1, Nxf1, Ogfod1, Olr1493, Or9a2, Orai1, Orc3, Osgin1, Otub1, P2rx4, P2ry13, P2ry2, Pabpc4-ps1, Parm1, Paxip1, Pbld1, Pcbp2, Pcbp4, Pcdh1, Pde7b, Pdgfc, Pdk4, Peak1, Penk, Per3, Pex16, Pgam5, Phka2, Phldb2, Pim3, Pink1, Pip4p1, Pipox, Pir, Pitpnc1, Pkp4, Pla1a, Pla2g12a, Pla2g15, Pla2g7, Pld3, Plekhb1, Plekhg6, Plin2, Plin3, Pltp, Pnpla2, Pnpla7, Pold3, Pold4, Polr1e, Polr2i, Por, Ppara, Ppcs, Ppm1l, Ppp2r1b, Ppp2r2b, Praf2, Prelid1, Prelid1-ps5, Prelid2, Prkca, Prmt3, Prmt5, Prps2, Prr14, Psat1, Psmd9, Pter, Ptger3, Ptp4a1, Ptp4a1l1, Ptp4a3, Ptpn12, Ptpn3, Ptprs, Pvr, Nectin1, Pxk, Pxmp4, Rab11b, Rab17, Rab30, Rabif, Rac2, Rad23a, Ranbp10, Rbm3, Rbm38, Rbp7, Rbpms, Rbpms2, Rela, Retsat, Rexo4, Rfx6, RGD1559600, Rhbdd1, Rhbdd2, Rhobtb1, Rhof, Rnasek, Rnd2, Rnf43, Rnf5, Ror1, Rpl18, Rpl18a, Rpl18al1, Rpl19l1, Rpl21-ps1, Rpl26-ps1, Rpl26-ps2, Rpl28, Rpl28l2, Rpl7a, Rps12, Rps12l5, Rps15, Rps15-ps2, Rps16l1, Rps16-ps6, Rps18l2, Rps19, Rps19-ps18, Rps20, Rps20l1, Rps23l1, Rps24, Rps25, Rps8l1, Rps8-ps9, Rpusd2, Rrn3, RT1-Ba, Sars1, Sat2, Sc5d, Scamp3, Scand1, Scap, Scarb1, Scn1b, Scnn1a, Scpep1, Sctr (PMID 28374803)
- Sdc1, Sdr42e1, Sds, Sec14l2, Sec14l4, Sel1l3, Sephs1, Serinc3, Serinc5, Serpina7, Sfxn2, Sgpp1, Sh3bgrl3, Sh3bp4, Sh3d19, Sh3glb1, Shmt1, Sidt2, Sik2, Sirt2, Slc12a2, Slc16a10, Slc16a2, Slc17a2, Slc17a5, Slc1a2, Slc1a4, Slc22a4, Slc22a5, Slc25a20, Slc25a22, Slc25a42, Slc27a1, Slc27a2, Slc27a5, Slc29a4, Slc2a12, Slc2a9, Slc35c2, Slc35f6, Slc38a7, Slc39a2, Slc3a2, Slc40a1, Slc46a3, Slc49a4, Slc4a4, Slc50a1, Slc5a6, Slc6a13, Slc6a9, Slc7a2, Slc7a5, Slco1a1, Smagp, Smpdl3a, SNORD14E, Sntb2, Snx33, Soat2, Sparcl1, Spin1, Spink1, Spns1, Spryd7, Sqstm1, Srebf2, Srm, St8sia6, Stat3, Stat6, Stc2, Sulf2, Sult1a1, Sult1b1, Sult1c2a, Sult2a2, Sult2a6, Sun2, Surf2, Syde2, Syngr1, Tango2, Tas2r117, Tbcc, Tbx3, Tcap, Tceal9, Tcf7l2, Tcp11l2, Tdo2, Tdpoz2l4, Tenm2, Tesl, Tex36, Tfcp2, Tgfb1, Tgfbr2, Tgfbr3, Tgoln2, Tlcd2, Tlcd4, Tlr5, Tmem106b, Tmem140, Tmem176a, Tmem176b, Tmem223, Tmem259, Cdc50b, Tmt1a, Tnfaip2, Tnfaip3, Tnfrsf1a, Tns2, Tor3a, Tp53, Tpp1, Tprg1l, Trex1, Trim24, Trim25, Trim50, Trim54, Trmt112, Tsx, Ttc38, Ttc7b, Twf2, Txnrd3, Tyrobp, Uap1l1, Ubap2, Ucp3, Ugcg, Ugdh, Ugt2a3, Ugt2b1, Ugt2b34, Ugt2b34l1, Ung, Upp2, Use1, Utp14a, Utp20, Utp4, Vac14, Vat1, Vegfb, Vegfd (PMID 28374803)
- Vnn1, Vom1r107, Vps33b, Vsig4, Vwa8, Vwce, Wdr45, Wdr46, Wfdc2, Wsb1, Xylb, Yipf3, Ypel3, Zdhhc23, Zfp143, Zfp36, Zfp36l2, Zfp385b, Zmiz2, Znf750, Znrd2, Zwint (PMID 28374803)
- Aamp, Acd, Acyp1, Adar, Adcy9, Anapc10, Ap1ar, Arl8b, Arpc2, Asb8, Asmtl, Asrgl1, Asxl1, Aven, Bclaf3, Cabcoco1, Casp4, Ccdc125, Cd2bp2, Cep152, Cep78, Chpt1, Cirbp, Coa4, Cox5b, Cryzl1, Ctsf, Cux1, Cxxc5, Ddx27, Dpm1, Dusp3, Efr3a, Elmod3, Emcn, Enpp1, Fah, Fam131b, Fbxl5, Flt1, Foxj2, Fxyd3, Golga4, Gpatch11, Gpatch4, Grifin, Gstcd, Heph, Hmgb2, Hspb6, Ing1, Inhca, Inpp5a, Ivns1abp, Kdm5b, Kif1a, Klhl24, Lpcat3, Macrod1, Mapkapk3, Mcm4, Mcm6, Mcmbp, Mecom, Mertk, Mia2, Morn1, Mta3, Mtrr, Naca, Nasp, Ncoa3, Ndufa12, Ndufaf3, Ndufb11, Nin, Nmt2, Opa1, Ophn1, Ovol1, Pabpc4, Parvb, Pcnp, Pde3b, Peli1, Pex11a, Pex11g, Phf3, Pigq, Plekha3, Ppp1r14b, Prex2, Psmc5, Ptprd, Purb, Racgap1, Rapgef3, Rapgef4, Rasgrp2, Rgp1, Rnf167, Rnf44, Rps2, Rps3, Rrm2, Samd8, Sap30bp, Sema3g, Serpine2, Sh3gl2, Slc1a1, Slc3a1, Slc6a6, Slc6a8, Snf8, Sox18, Spata33, Sptbn1, Srgap2, Stk24, Sugct, Syncrip, Tbc1d10b, Tcirg1, Tek, Tmem126a, Tmem97, Tnnt1, Tox4, Trpc2, Tube1, Txnip, Ube2d3, Ubn1, Unc13c, Vti1a, Wasl, Wdr19, Yy1, Zfp180, Zfp91, Zmynd11, Zfp574, Zfp787 (PMID 19013527)
- Adamts1, Bhlhe40, Ccl6, Ccn5, Ftl1, Gas7, Gdf15, Lgals3, Ltbp2, Mapk9, Mgll, Mgp, Npy, Odc1, Odf2, Pde10a, Ppp3r1, Ptx3, Serpine1, Sgk1, Spp1, Wars1 (PMID 27900601)
- Abcg5, Baz1b, Dhrs7, Dnah7, Eml4, Lilrb3, Prkcd, Tnnt2 (PMID 27979718)
- Cat, Gpx1, Sod1, Sod2 (PMID 17079513)
- Il1b, Il6, Nos2, Tnf (PMID 15135310)
- Casp9, Nfkb1 (PMID 25502462)
- Cd86, Hrh4 (PMID 30408497)
- Cnr2, Itgam (PMID 27317300)
- Ddit3, Hspa5 (PMID 27016191)
- Dusp4, Egr1 (PMID 19664596)
- Mt1a, Mt2 (PMID 19818760)
- Bax (PMID 21807080)
- Bcl2 (PMID 18817789)
- Cacna1c (PMID 31585160)
- Casp3 (PMID 26446018)
- Cebpb (PMID 32115830)
- Cysltr1 (PMID 30222980)
- Drd2 (PMID 20887679)
- Edn1 (PMID 11078378)
- Gapdh (PMID 19445904)
- Gja1 (PMID 23783886)
- Grm6 (PMID 31969611)
- Ikbkb (PMID 35337893)
- Ikbkg (PMID 35187747)
- Kif5a (PMID 23263842)
- Mir211 (PMID 35654124)
- Pebp1 (PMID 28238857)
- Ppargc1a (PMID 25843018)
- Ptgs1 (PMID 30472438)
- Ptgs2 (PMID 17356569)
- Snca (PMID 28585189)
- Trpm2 (PMID 23602965)

Rotenone results in increased expression of protein:
- Abcb6, Abcb7, Acaa2, Acad9, Acadl, Acadvl, Aco2, Acsl1, Adar, Adk, Aga, Akap12, Aldh5a1, Aldoc, Ampd2, Apex1, Arfip2, Asns, Atic, Atp2a3, Atp5f1a, Atp5f1b, Bckdk, Casr, Ccdc86, Cd63, Cd81, Cdkn2aip, Chdh, Cmas, Copb1, Cpe, Cpt1a, Cpt2, Ctsd, Cyb5r3, Dars1, Dars2, Dcps, Ddt, Ddx1, Dkc1, Dld, Dpp7, Ech1, Eci1, Eif4a3, Eif6, Elac2, Ermp1, Etfa, Etfb, Etfdh, Farsa, Fbl, Fh, Fuca1, Gaa, Gcsh, Gfm1, Ggh, Glud1, Gmppa, Got1, Got2, Gpr108, Grn, Hadha, Hdgf, Hexb, Hibch, Hist1h2bg, Hp1bp3, Hspa9, Idh1, Idh2, Idh3a, Ivd, Lgals3bp, Lonp1, Lrpprc, Lss, Macroh2a1, Manba, Mccc2, Mdh2, Mfn2, Mogs, Mri1, Mrpl3, Myh10, Naga, Nagk, Ndufs1, Ndufs2, Ndufs4, Nln, Nop58, Nucb1, Nup54, Nup58, Ogdh, Ogt, Opa1, Oxct1, Pbld1, Pcsk2, Pdcd4, Pdha1, Pgm1, Pgrmc2, Phb1, Phyh, Pla2g6, Plod3, Ppif, Ppp6c, Prdx3, Prkar1b, Prpf4b, Prpf6, Prxl2a, Qdpr, Rab3c, Rab3gap2, Reep6, Rida, Riox2, Ripor2, Rnpep, Ruvbl1, Samm50, Sardh, Sdha, Sfxn3, Slc25a1, Slc7a1, Sod1, Sod2, Spg7, Ssbp1, Stoml2, Stxbp1, Suclg1, Tars2, Timm44, Tkt, Tollip, Trap1, Trim28 (PMID 35544339)
- Trip12, Ttr, Tufm, Uba3, Uqcrfs1, Vdac2, Vwa5a, Wdr18, Wif1, Yars1 (PMID 35544339)
- Cycs, Dpp4, Icam1, Nfe2l2, Rela (PMID 25446674)
- Atg5, Becn1, Tp53 (PMID 25725130)
- Casp8, Casp9, Il10 (PMID 25502462)
- Ifng, Mapk1, Mapk3 (PMID 32115830)
- Acta2, Hdac6 (PMID 35104487)
- Aif1, Gfap (PMID 23098804)
- Aifm1, Ripk3 (PMID 31022188)
- Atf4, Ddit3 (PMID 12486162)
- Cd68, Tnf (PMID 17356569)
- Cybb, Mpo (PMID 23593274)
- Mapt, Snca (PMID 16219024)
- Atf6 (PMID 36538285)
- Bax (PMID 18082360)
- Casp3 (PMID 16787641)
- Dnm1l (PMID 28526446)
- Drd2 (PMID 18289173)
- Gapdh (PMID 19445904)
- Gja1 (PMID 19232380)
- Hspa5 (PMID 26446018)
- Il1b (PMID 17520785)
- Il6 (PMID 27316720)
- Itgam (PMID 27317300)
- Nlrp3 (PMID 32088201)
- Nos2 (PMID 15795934)
- Phlpp1 (PMID 34182063)
- Ppp1cc (PMID 36706892)
- Ptgs2 (PMID 28110601)
- Sesn2 (PMID 26031332)
- Sh3bp5 (PMID 28315715)
- Sirt1 (PMID 18538940)
- Slc6a3 (PMID 18579341)
- Sqstm1 (PMID 33137417)
- Th (PMID 30222980)
- Tlr4 (PMID 36965781)
- Ubc (PMID 31969611)
- Vdac1 (PMID 28532211)

Rotenone results in decreased expression of protein:
- Abcd3, Abcf1, Actb, Actl6b, Adnp, Adrm1, Ahcyl1, Akap13, Ap2a2, Ap2m1, Arfgap1, Arfgef1, Arg1, Camk1, Caprin1, Casp3, Cast, Cct3, Cct4, Cdk1, Cdk2, Chordc1, Ckb, Cltrn, Cnn3, Cotl1, Cpd, Csde1, Csnk1a1, Csnk2b, Dbn1, Ddx4, Dnaja1, Dnaja2, Dnajc10, Dnmt1, Dut, Ece1, Eef1g, Eif3a, Eif3c, Eif3g, Eif3h, Elob, Elp1, Emd, F11r, Faf1, Fam98a, Far1, Fkbp4, Gnb2, Grb2, Grk2, Hat1, Hdac1, Hnrnpa1, Hsp90ab1, Hspa14, Hspbp1, Idi1, Impdh2, Itgb1, Klc1, Limd2, Map2k1, Mapk1, Mapre1, Mat2a, Matr3, Mavs, Mcmbp, Metap2, Mid1ip1, Mob4, Morf4l1, Morf4l2, Mpp2, Mta1, Naa11, Nacc1, Ncstn, Ndrg3, Nherf1, Npm1, Nup50, Oga, Ogfod3, Pabpc1, Pcbd1, Pcna, Pcsk1, Pde1c, Pdzk1ip1, Pfn2, Phactr1, Phf5a, Ppat, Ppm1g, Ppp1ca, Prkar1a, Prmt1, Prrc2a, Psma2, Psmc2, Psmc3, Psmd2, Rab11b, Rab43, Rap1b, Rbbp7, Rbm3, Rnf2, Rpl13, Rpl14, Rpl15, Rpl18a, Rpl19, Rpl27a, Rpl29, Rpl3, Rpl30, Rpl31, Rpl4, Rpl8, Rps18, Rps20, Rps21, Rps4x, Rps5, Rps6ka1, Rrm2, Scd2, Septin9, Setd3, Sh3gl1, Slco3a1, Smad4, Sptlc1, Srsf6, Sugt1, Synj1, Sytl4, Tagln2, Tes, Thy1, Tjp1, Tmod2, Tomm34, Tspan13 (PMID 35544339)
- Tubb4b, Ubr4, Uck2, Ugt8, Usp10, Usp15, Ybx1, Ykt6, Zc3h15, Zfand6 (PMID 35544339)
- Dnm1l, Fis1, Mfn2, Opa1, Ppargc1a, Tfam (PMID 26770656)
- Hsf1, Htra2, Polg, Ssbp1 (PMID 33515431)
- Cebpa, Pparg, Ppargc1b (PMID 19693701)
- Mapk14, Mtor, Pdpk1 (PMID 28238857)
- Sod2, Sqstm1, Tomm40 (PMID 24036476)
- Bdnf, Ngf (PMID 23189969)
- Cdc42, Rac1 (PMID 22223485)
- Cxcl1, Tnf (PMID 15720824)
- Egfr, Ret (PMID 17555550)
- Klf4, Nfe2l2 (PMID 37224993)
- Pink1, Prkn (PMID 32392329)
- Adipoq (PMID 33137417)
- Bcl2 (PMID 18082360)
- Becn1 (PMID 27252111)
- Drd1 (PMID 20887679)
- Drd2 (PMID 28389404)
- Fbxo22 (PMID 34182063)
- Gja1 (PMID 31585160)
- Gpx1 (PMID 28532211)
- Hmox1 (PMID 37105514)
- Ndufs3 (PMID 29649621)
- Nr4a2 (PMID 27045591)
- Park7 (PMID 28245986)
- Prkaca (PMID 36706892)
- Sirt1 (PMID 18538940)
- Sirt3 (PMID 31251943)
- Slc18a2 (PMID 18579341)
- Slc6a3 (PMID 18289173)
- Snca (PMID 25430725)
- Th (PMID 12385818)
- Trpc3 (PMID 23602965)

Rotenone affects the expression of mRNA:
- Abhd15, Abhd2, Acmsd, Acsm3, Acss2, Actg1, Adss1, Agpat3, Alas2, Alox15, Amy2-ps2, Angptl4, Ap3s2, Apoa1, Apof, Arid5b, Ca5a, Cbln3, Ccnd1, Cd5l, Cd74, Cdkn1a, Ciart, Col14a1, Cxcl11, Cyp2c12, Cyp7a1, Ddah1, Ddc, Deptor, Epb41l1, F5, Fads2, Fdft1, Fus, Fusl1, Fzd1, Gnmt, Gpam, Gsta3, Gypa, HBA1, Hba-a1, Hes6, Hmgcr, Hsph1, Idi1, Ifi44l, Il17rb, Irs2, Iyd, Klb, Krt8, Ldlr, Lss, Lum, Ly86, Marco, Mir190b, MIR1969, Msmo1, Mt2-ps1, Mt2, Myot, Npy, Pcp4l1, Pcsk9, Pde4b, Pigu, Pilra, Pkp2, Plaat3, Plod1, Potef-ps1, Prodh1, Ptgr1, Ptgs1, Qdpr, Rad54l2, S100a11, Sacs, Samd9l, Sbk1, Serpine1, Slc13a3, Slc16a1, Slc38a2, Sntb1, Sparc, Sqle, Sri, St3gal1, Sts, Stxbp6, Sult1c2, Tcea3, Thbs1, Tm7sf2, Tmem97, Ttc36, Tubb4b, Ucp2 (PMID 28374803)
- Bmal1, Cry1, Cry2, Per1, Per2 (PMID 25430725)
- Lrrk2, Mir185, Prkn, Septin5 (PMID 31814881)
- Kif1b (PMID 23263842)
- Tle4 (PMID 27900601)

Rotenone results in increased oxidation of protein:
- Acly, Actg1, Actn1, Atp5f1a, Atp5f1b, Atp6v1b2, Chgb, Coro7, Dpysl3, Eef2, Eno1, Hsp90ab1, Hsp90b1, Hspa4, Hspa5, Hspa8, Hspd1, Hsph1, Hyou1, Lonp1, Msn, Pc, Pdcd6ip, Pdia3, Pkm, Psma3, Pygb, Scg2, Tkt, Tuba1b, Tubb5, Vcp (PMID 30951809)
- Park7 (PMID 16439141)

Rotenone results in increased activity of protein:
- Ldha, Maoa, Nfkb1 (PMID 35337893)
- Gpx1, Sod2 (PMID 17079513)
- Nfe2l2, Xdh (PMID 27016191)
- Ache (PMID 28389404)
- Casp3 (PMID 11078377)
- Casp9 (PMID 25263579)
- Cat (PMID 16490285)
- Gpt (PMID 35253580)
- Mpo (PMID 35187747)
- Nos2 (PMID 15927086)
- Pde4a (PMID 36706892)

Rotenone results in decreased activity of protein:
- Ache, Glul, Th (PMID 35187747)
- Atp1a1, Gpx1 (PMID 35337893)
- Cat, Sod2 (PMID 25843018)
- Aco2 (PMID 11520895)
- Cdc42 (PMID 18480073)
- Gapdh (PMID 19445904)
- Gsr (PMID 26446018)
- Sod1 (PMID 28532211)

Rotenone results in increased phosphorylation of protein:
- Eif2ak3, Eif2s1 (PMID 33137417)
- Jun, Mapk10 (PMID 27535828)
- Mapk8, Mapk9 (PMID 30472438)
- Bad (PMID 17123556)
- Gja1 (PMID 19232380)
- Mapk3 (PMID 35833337)
- Mapt (PMID 16219024)
- Nfkbia (PMID 32392329)
- Snca (PMID 37224993)

Rotenone results in decreased phosphorylation of protein:
- Akt1, Gsk3b (PMID 25433145)
- Creb1, Ppp1r1b (PMID 36706892)
- Ntrk1, Ntrk2 (PMID 23189969)
- Pik3r1, Pik3r3 (PMID 35833337)
- Eif2s1 (PMID 26446018)
- Mapk7 (PMID 37224993)
- Mtor (PMID 29174113)

Rotenone affects the localization of protein:
- Dnm1l, Rela (PMID 32088201)
- Gapdh (PMID 19445904)
- Gja1 (PMID 19232380)
- Park7 (PMID 16439141)
- Ppp2r2b (PMID 18940801)
- Snca (PMID 11100151)

Rotenone affects the expression of protein:
- Bax, Bcl2, Casp3 (PMID 25423838)
- Hif1a (PMID 16034640)
- Kif1b (PMID 23263842)
- Optn (PMID 27473339)

Rotenone results in increased cleavage of protein:
- Casp1 (PMID 32088201)
- Casp12 (PMID 26446018)
- Casp3 (PMID 27180985)
- Casp9 (PMID 29174113)
- Parp1 (PMID 25247703)

Rotenone results in decreased expression of:
- Mir141, Mir200a, Mir484, Mir487b (PMID 32392329)

Rotenone results in increased expression of:
- Mir146a, Mir214, Mir223 (PMID 32392329)
- Tnf (PMID 28918840)

Rotenone results in increased expression of protein modified form:
- Casp12 (PMID 33137417)
- Casp3 (PMID 27535828)

Rotenone affects the phosphorylation of protein:
- Akt1 (PMID 19781600)

Rotenone results in decreased expression of protein alternative form:
- Lamp2 (PMID 29649621)

Rotenone results in increased secretion of protein:
- Ldha (PMID 35728354)

Rotenone results in decreased lipidation of protein:
- Map1lc3b (PMID 35104487)

Rotenone affects the localization of protein modified form:
- Snca (PMID 19626387)

Rotenone results in decreased degradation of protein:
- Snca (PMID 25433145)

Rotenone results in increased ubiquitination of protein:
- Snca (PMID 19626387)

Interactions in context:
- Rotenone inhibits the reaction [Fructose results in increased expression of ACACA mRNA] (PMID 21212096)
- Apigenin inhibits the reaction [Rotenone results in increased activity of ACHE protein] (PMID 28389404)
- Catechin inhibits the reaction [Rotenone results in decreased activity of ACHE protein] (PMID 35337893)
- Quercetin inhibits the reaction [Rotenone results in decreased activity of ACHE protein] (PMID 35337893)
- taxifolin inhibits the reaction [Rotenone results in decreased activity of ACHE protein] (PMID 35187747)
- vinpocetine inhibits the reaction [Rotenone results in increased activity of ACHE protein] (PMID 36965781)
- Chloroquine inhibits the reaction [Venlafaxine Hydrochloride inhibits the reaction [Rotenone results in increased expression of ACTA2 protein]] (PMID 35104487)
- Venlafaxine Hydrochloride inhibits the reaction [Rotenone results in increased expression of ACTA2 protein] (PMID 35104487)
- ADCYAP1 protein modified form inhibits the reaction [Rotenone results in increased activity of CASP3 protein] (PMID 16004991)
- 7-methyl-5-(1-((3-(trifluoromethyl)phenyl)acetyl)-2,3-dihydro-1H-indol-5-yl)-7H-pyrrolo(2,3-d)pyrimidin-4-amine inhibits the reaction [Rotenone results in decreased expression of ADIPOQ protein] (PMID 33137417)
- ADIPOQ protein inhibits the reaction [Rotenone results in increased expression of DDIT3 protein] (PMID 33137417)
- ADIPOQ protein inhibits the reaction [Rotenone results in increased expression of HSPA5 protein] (PMID 33137417)
- ADIPOQ protein inhibits the reaction [Rotenone results in increased expression of SQSTM1 protein] (PMID 33137417)
- ADIPOQ protein inhibits the reaction [Rotenone results in increased phosphorylation of EIF2AK3 protein] (PMID 33137417)
- ADIPOQ protein inhibits the reaction [Rotenone results in increased phosphorylation of EIF2S1 protein] (PMID 33137417)
- ADIPOQ protein promotes the reaction [Rotenone results in decreased phosphorylation of MTOR protein] (PMID 33137417)
- dorsomorphin inhibits the reaction [ADIPOQ protein inhibits the reaction [Rotenone results in increased expression of DDIT3 protein]] (PMID 33137417)
- dorsomorphin inhibits the reaction [ADIPOQ protein inhibits the reaction [Rotenone results in increased expression of HSPA5 protein]] (PMID 33137417)
- dorsomorphin inhibits the reaction [ADIPOQ protein inhibits the reaction [Rotenone results in increased expression of SQSTM1 protein]] (PMID 33137417)
- dorsomorphin inhibits the reaction [ADIPOQ protein inhibits the reaction [Rotenone results in increased phosphorylation of EIF2AK3 protein]] (PMID 33137417)
- dorsomorphin inhibits the reaction [ADIPOQ protein inhibits the reaction [Rotenone results in increased phosphorylation of EIF2S1 protein]] (PMID 33137417)
- dorsomorphin inhibits the reaction [ADIPOQ protein promotes the reaction [Rotenone results in decreased phosphorylation of MTOR protein]] (PMID 33137417)
- [2-n-butyl-9-methyl-8-(1,2,3)triazol-2-yl-9H-purin-6-ylamine binds to ADORA2A protein] which results in decreased susceptibility to Rotenone (PMID 19416678)
- [ZM 241385 binds to ADORA2A protein] which results in decreased susceptibility to Rotenone (PMID 19416678)
- Rotenone inhibits the reaction [Diethylnitrosamine results in increased expression of AFP protein] (PMID 29458170)
- Rotenone inhibits the reaction [AGT protein results in increased abundance of Reactive Oxygen Species] (PMID 18854758)
- Rotenone inhibits the reaction [AGT protein results in increased degradation of NFKBIA protein] (PMID 10712386)
- Rotenone inhibits the reaction [Glucose results in increased expression of AGT mRNA] (PMID 12130563)
- Rotenone inhibits the reaction [Glucose results in increased expression of AGT protein] (PMID 12130563)
- caryophyllene inhibits the reaction [Rotenone results in increased expression of AIF1 protein] (PMID 27316720)
- 1,2-bis(2-aminophenoxy)ethane-N,N,N',N'-tetraacetic acid inhibits the reaction [Rotenone results in decreased phosphorylation of AKT1 protein] (PMID 25433145)
- 1,3-dihydro-1-(1-((4-(6-phenyl-1H-imidazo(4,5-g)quinoxalin-7-yl)phenyl)methyl)-4-piperidinyl)-2H-benzimidazol-2-one inhibits the reaction [Bibenzyls inhibits the reaction [Rotenone results in decreased phosphorylation of AKT1 protein]] (PMID 28245986)
- Bibenzyls inhibits the reaction [Rotenone results in decreased phosphorylation of AKT1 protein] (PMID 28245986)
- FBXO22 protein inhibits the reaction [Rotenone results in decreased phosphorylation of AKT1 protein] (PMID 34182063)
- GHRL protein inhibits the reaction [Rotenone results in decreased phosphorylation of AKT1 protein] (PMID 29174113)
- GHSR protein affects the reaction [GHRL protein inhibits the reaction [Rotenone results in decreased phosphorylation of AKT1 protein]] (PMID 29174113)
- nootkatone inhibits the reaction [Rotenone results in decreased phosphorylation of AKT1 protein] (PMID 35833337)
- PARK7 protein affects the reaction [Bibenzyls inhibits the reaction [Rotenone results in decreased phosphorylation of AKT1 protein]] (PMID 28245986)
- repaglinide inhibits the reaction [Rotenone results in increased expression of ATF6 protein] (PMID 36538285)
- Roflumilast inhibits the reaction [Rotenone results in increased expression of ATF6 protein] (PMID 37105514)
